Organism: Homo sapiens
Source: OmniPath curated transcription factor targets

Targets, with the resources that list them (169):
- ACTL8 (actin like 8): PAZAR; PMID 21235772
- ADORA1: CollecTRI, DoRothEA, HTRI, HTRIdb; PMID 19376833
- AGRN: PAZAR; PMID 21235772
- AHDC1 (AT-hook DNA binding motif containing 1): PAZAR; PMID 21235772
- ALPL: PAZAR; PMID 21235772
- AQP3: CollecTRI, DoRothEA, HTRI, HTRIdb; PMID 20034404
- ARHGEF10L: PAZAR; PMID 21235772
- ARHGEF16: PAZAR; PMID 21235772
- AUNIP: PAZAR; PMID 21235772
- AVP (arginine vasopressin): CollecTRI, DoRothEA, ExTRI, GEREDB, TRRUST; PMID 11089536, 12834440, 17412808, 19383875
- B3GALT6: PAZAR; PMID 21235772
- B3GAT3: CollecTRI, DoRothEA, HTRI, HTRIdb; PMID 20034404
- BCL9: CollecTRI, DoRothEA, HTRI, HTRIdb, ReMap; PMID 19376833
- BMP10: CollecTRI, DoRothEA, HTRI, HTRIdb; PMID 20034404
- BRCA2: CollecTRI, DoRothEA, ExTRI, GEREDB, TRRUST; PMID 18765668
- C1orf159: PAZAR; PMID 21235772
- CALML6: PAZAR; PMID 21235772
- CAMTA1: PAZAR; PMID 21235772
- CAPN2: CollecTRI, DoRothEA, HTRI, HTRIdb, ReMap; PMID 19376833
- CAPZB: PAZAR; PMID 21235772
- CASZ1: DoRothEA, PAZAR, ReMap; PMID 21235772
- CCND3: KEGG-MEDICUS
- CD68 (CD68 molecule): CollecTRI, DoRothEA, RegNetwork, TRED, TRRUST; PMID 11517296
- CDKN1A: CollecTRI, DoRothEA, ExTRI, SIGNOR, TRRUST; PMID 11517191, 14729654, 15947116, 19217708
- CELA2A: PAZAR; PMID 21235772
- CELA3B: PAZAR; PMID 21235772
- CENPS: PAZAR; PMID 21235772
- CFAP74: PAZAR; PMID 21235772
- CHAT: CollecTRI, DoRothEA, TRRUST; PMID 10037443
- CHD5: PAZAR; PMID 21235772
- CHRNA9: KEGG-MEDICUS
- CLU: CollecTRI, DoRothEA, HTRI, HTRIdb; PMID 20034404
- CNR2: PAZAR; PMID 21235772
- COG5: CollecTRI, DoRothEA, HTRI, HTRIdb; PMID 20034404
- CRH (corticotropin releasing hormone): CollecTRI, DoRothEA, ExTRI, SIGNOR, TRRUST; PMID 12161509, 15564578, 17947358, 18597742, 8408641
- CTIF (cap binding complex dependent translation initiation factor): CollecTRI, DoRothEA, HTRI, HTRIdb; PMID 20034404
- CTNNBIP1: PAZAR; PMID 21235772
- CTSD: CollecTRI, DoRothEA, JASPAR, KEGG, NTNU.Curated, TRRUST; PMID 10037443, 16219765
- DHRS3: DoRothEA, PAZAR, ReMap; PMID 21235772
- DISP3: PAZAR; PMID 21235772
- DLL1: KEGG-MEDICUS
- DLL3: KEGG-MEDICUS
- DLL4: KEGG-MEDICUS
- DMBT1: CollecTRI, DoRothEA, HTRI, HTRIdb; PMID 20034404
- DNAH9: CollecTRI, DoRothEA, HTRI, HTRIdb; PMID 20034404
- DVL1: PAZAR; PMID 21235772
- ECE1: PAZAR; PMID 21235772
- EGF: KEGG-MEDICUS
- EIF2D: CollecTRI, DoRothEA, HTRI, HTRIdb; PMID 20034404
- ENO1: DoRothEA, PAZAR, ReMap; PMID 21235772
- EPHA2: PAZAR; PMID 21235772
- EPHB2: CollecTRI, ExTRI, PAZAR; PMID 17261755, 21235772
- FAM131C: PAZAR; PMID 21235772
- FBLIM1: PAZAR; PMID 21235772
- FECH: CollecTRI, DoRothEA, HTRI, HTRIdb; PMID 20034404
- FEN1: CollecTRI, DoRothEA, HTRI, HTRIdb; PMID 20034404
- FGF9: KEGG-MEDICUS
- FOS: CollecTRI, DoRothEA, GEREDB, RegNetwork, TRED, TRRUST; PMID 10037443, 20155458
- FYB1: CollecTRI, DoRothEA, HTRI, HTRIdb; PMID 20034404
- GNB1: CollecTRI, ExTRI, PAZAR; PMID 19170076, 21235772
- GPR157: PAZAR; PMID 21235772
- GPX3: CollecTRI, DoRothEA, HTRI, HTRIdb; PMID 20034404
- GRIP1: CollecTRI, DoRothEA, HTRI, HTRIdb; PMID 20034404
- H6PD: PAZAR; PMID 21235772
- HBB: CollecTRI, DoRothEA, HTRI, HTRIdb; PMID 20034404
- HES4: PAZAR; PMID 21235772
- HOXA10: CollecTRI, DoRothEA, HTRI, HTRIdb; PMID 17311863
- HP1BP3: PAZAR; PMID 21235772
- ICMT: PAZAR; PMID 21235772
- IFFO2: PAZAR; PMID 21235772
- IGSF21: PAZAR; PMID 21235772
- INSR: CollecTRI, DoRothEA, ExTRI, GEREDB, TRRUST; PMID 15862945, 22099628
- JUN: CollecTRI, DoRothEA, RegNetwork, TRED, TRRUST; PMID 10037443
- KAZN: PAZAR; PMID 21235772
- KCNAB2: PAZAR; PMID 21235772
- KDF1: PAZAR; PMID 21235772
- KLHL21: PAZAR; PMID 21235772
- LDLRAP1: PAZAR; PMID 21235772
- LIN28A: PAZAR; PMID 21235772
- LRRC47: PAZAR; PMID 21235772
- MAN1C1: PAZAR; PMID 21235772
- MATN1: PAZAR; PMID 21235772
- MECR: PAZAR; PMID 21235772
- MED18: PAZAR; PMID 21235772
- MED7: CollecTRI, DoRothEA, HTRI, HTRIdb; PMID 20034404
- MEF2D: CollecTRI, DoRothEA, HTRI, HTRIdb; PMID 20034404
- MEGF6: PAZAR; PMID 21235772
- MICOS10: DoRothEA, HOCOMOCO, JASPAR, PAZAR, ReMap; PMID 21235772
- MKNK2: CollecTRI, DoRothEA, RegNetwork, TRED, TRRUST; PMID 11013076
- MORN1 (MORN repeat containing 1): PAZAR; PMID 21235772
- MYOM3: PAZAR; PMID 21235772
- NADK: PAZAR; PMID 21235772
- NBPF1: CollecTRI, DoRothEA, HTRI, HTRIdb, PAZAR; PMID 19376833, 21235772
- NBPF15: CollecTRI, DoRothEA, HTRI, HTRIdb; PMID 19376833
- NBPF3: PAZAR; PMID 21235772
- NBPF4: CollecTRI, DoRothEA, HTRI, HTRIdb; PMID 19376833
- NCMAP: PAZAR; PMID 21235772
- NINJ1: CollecTRI, DoRothEA, HTRI, HTRIdb; PMID 20034404
- NIPSNAP2: CollecTRI, DoRothEA, HTRI, HTRIdb, ReMap; PMID 20034404
- NMNAT1: PAZAR; PMID 21235772
- NOTCH2: CollecTRI, DoRothEA, HTRI, HTRIdb; PMID 19376833
- NOTCH2NLA: CollecTRI, DoRothEA, HTRI, HTRIdb; PMID 19376833
- NR5A2: CollecTRI, DoRothEA, HTRI, HTRIdb; PMID 19376833
- NRF1 (nuclear respiratory factor 1): CollecTRI, DoRothEA, ExTRI, HTRI, HTRIdb; PMID 18048642, 21233487
- OXT: CollecTRI, DoRothEA, DoRothEA-A, ExTRI, GEREDB, PAZAR, RegNetwork, SIGNOR, TRED, TRRUST; PMID 10411324, 11574541, 12047722, 12834440, 22434086, 23515287, 6153132
- P3H4: CollecTRI, DoRothEA, HTRI, HTRIdb; PMID 20034404
- PADI1: PAZAR; PMID 21235772
- PADI4: PAZAR; PMID 21235772
- PBX1: CollecTRI, DoRothEA, HTRI, HTRIdb, ReMap; PMID 19376833
- PDGFA: CollecTRI, DoRothEA, HTRI, HTRIdb; PMID 20034404
- PELP1: CollecTRI, DoRothEA, ExTRI, TRRUST; PMID 15087130
- PENK: CollecTRI, DoRothEA, GEREDB, HTRI, HTRIdb; PMID 11578528, 17936613, 20034404
- PER3: PAZAR; PMID 21235772
- PERM1: PAZAR; PMID 21235772
- PEX10: PAZAR; PMID 21235772
- PEX14: PAZAR; PMID 21235772
- PGD: PAZAR; PMID 21235772
- PHF13: PAZAR; PMID 21235772
- PLEKHG5: PAZAR; PMID 21235772
- PLXNB3: CollecTRI, DoRothEA, HTRI, HTRIdb; PMID 20034404
- PRDM16: PAZAR; PMID 21235772
- PRL: CollecTRI, DoRothEA, ExTRI, HTRI, HTRIdb, NTNU.Curated; PMID 10342855, 18022314
- PRODH: CollecTRI, DoRothEA, HTRI, HTRIdb; PMID 20034404
- PRUNE1: CollecTRI, DoRothEA, HTRI, HTRIdb; PMID 19376833
- PTPRC (protein tyrosine phosphatase receptor type C): CollecTRI, DoRothEA, RegNetwork, TRED, TRRUST; PMID 11517296
- RAP1GAP: PAZAR; PMID 21235772
- RBP7: PAZAR; PMID 21235772
- RCC1: PAZAR; PMID 21235772
- RERE: PAZAR; PMID 21235772
- RNF223: PAZAR; PMID 21235772
- RPS6KA1: PAZAR; PMID 21235772
- RUNX3: PAZAR; PMID 21235772
- SERPIND1: CollecTRI, DoRothEA, HTRI, HTRIdb; PMID 20034404
- SERPINE1: CollecTRI, DoRothEA, ExTRI, RegNetwork, TRED, TRRUST; PMID 15217907
- SFN: PAZAR; PMID 21235772
- SLC16A4: CollecTRI, DoRothEA, HTRI, HTRIdb; PMID 20034404
- SLC66A1: PAZAR; PMID 21235772
- SPEN: PAZAR; PMID 21235772
- SPSB1: PAZAR; PMID 21235772
- SRSF10: PAZAR; PMID 21235772
- STPG1 (sperm tail PG-rich repeat containing 1): PAZAR; PMID 21235772
- SYTL1: PAZAR; PMID 21235772
- TCEA3: PAZAR; PMID 21235772
- TDG: CollecTRI, DoRothEA, HTRI, HTRIdb; PMID 20034404
- TERT (telomerase reverse transcriptase): CollecTRI, DoRothEA, DoRothEA-A, ExTRI, HTRI, HTRIdb, JASPAR, RegNetwork, TRED, TRRUST; PMID 10805720, 12122114
- TFDP1 (transcription factor Dp-1): CollecTRI, DoRothEA, HTRI, HTRIdb; PMID 20034404
- TFF1: CollecTRI, DoRothEA, JASPAR, KEGG, NTNU.Curated, SIGNOR, TRRUST; PMID 10037443, 11517191, 16219765
- TGFA (transforming growth factor alpha): CollecTRI, DoRothEA, ExTRI, KEGG, SIGNOR, TRRUST; PMID 11517191, 14630090, 22488924
- TGM2: CollecTRI, DoRothEA, HTRI, HTRIdb; PMID 20034404
- TMCO4 (transmembrane and coiled-coil domains 4): PAZAR; PMID 21235772
- TMEM278 (transmembrane protein 278): PAZAR; PMID 21235772
- TMEM51: PAZAR; PMID 21235772
- TNC: CollecTRI, DoRothEA, HTRI, HTRIdb; PMID 20034404
- TNFRSF10C: CollecTRI, DoRothEA, HTRI, HTRIdb; PMID 20034404
- TNFRSF8: PAZAR; PMID 21235772
- TP63 (tumor protein p63): CollecTRI, DoRothEA, HTRI, HTRIdb; PMID 20034404
- TRIM63: PAZAR; PMID 21235772
- TRIP10: CollecTRI, DoRothEA, HTRI, HTRIdb; PMID 20034404
- UBE2J2 (ubiquitin conjugating enzyme E2 J2): PAZAR; PMID 21235772
- UBE4B (ubiquitination factor E4B): PAZAR; PMID 21235772
- VAMP3: DoRothEA, PAZAR, ReMap; PMID 21235772
- VANGL1: CollecTRI, DoRothEA, HTRI, HTRIdb; PMID 19376833
- VEGFA: CollecTRI, DoRothEA, ExTRI, GEREDB, TRRUST; PMID 10995484, 12208749, 14704855, 17145865, 18497067, 20385358, 21435239
- VPS13D: DoRothEA, PAZAR, ReMap; PMID 21235772
- VWA5B1 (von Willebrand factor A domain containing 5B1): PAZAR; PMID 21235772
- WFDC2: CollecTRI, DoRothEA, HTRI, HTRIdb; PMID 20034404
- WNT4: PAZAR; PMID 21235772
- ZBTB40: ARACNe-GTEx, DoRothEA, HOCOMOCO, PAZAR, ReMap; PMID 21235772
- ZNF436: PAZAR; PMID 21235772

Transcription factor: ESR2 (estrogen receptor 2)
